8beta-hydroxyfusicocca-1,10(14)-diene-16-al (cpd33928) in ModelSEED biochemistry

formula C20H30O2, charge 0, mass 302.456; SMILES CC(C)C1=C2CC(O)[C@H](C)[C@@H]3CCC(C=O)/C3=C/[C@@]2(C)CC1; InChIKey RXBOBOBBUFBTEQ-HTZGKGDFSA-N

MetaCyc CPD-16837

Formed in:
- O2 + 2-Oxoglutarate + fusicocca-2,10(14)-diene-8beta,16-diol => H2O + CO2 + Succinate + 8beta-hydroxyfusicocca-1,10(14)-diene-16-al (rxn45567)
Consumed in:
- H+ + NADH-P-OR-NOP + 8beta-hydroxyfusicocca-1,10(14)-diene-16-al <=> NAD-P-OR-NOP + fusicocca-1,10(14)-diene-8beta,16-diol (rxn43308)